# BIM 23058
Type: peptide

Targets:
SST3 receptor [Sstr3] (agonist, full agonist; pIC50 10.4; mouse; PMID 8100350)
SST3 receptor [SSTR3] (agonist, full agonist; pKi 8.8; human; PMID 7988476)